# Module M56.22: sodium ion transport

Organism: Escherichia coli str. K-12 substr. MG1655
Source: Abasy Atlas
Method: natural decomposition of the regulatory network into locally independent modules

Genes:
- nhaA: NhaA
- nhaR: NhaR transcriptional activator

Enriched processes: sodium ion transport (GO:0006814, q = 3.0e-02); cation transmembrane transport (GO:0098655, q = 3.4e-02)
